KCNQ3 (potassium voltage-gated channel subfamily Q member 3)
Homo sapiens, PhosphoSitePlus regulatory sites

Protein type: Channel, potassium; Membrane protein, integral; Membrane protein, multi-pass
UniProt: O43525

Modified sites with a known effect (1):
- T246 phosphorylation: RMDRRGGtWKLLGSA | domain Ion_trans; TM | function: activity, induced | PMID 16319223
